Molecular actions of 1,25(OH)2D3 in inflammation and energy homeostasis in adipocytes
Vitamin D and adipose tissue—more than storage. Shivaprakash J. Mutt, et al. Front Physiol. 2014;5:228. PMC4067728, F3

Molecular actions of 1,25(OH)2D3 in inflammation and energy homeostasis in adipocytes. Stimulation via e.g., lipopolysaccharide (LPS), TNF-α via specific receptors e.g., Toll like receptor (TLR), IL-6 receptors (IL-6R) activate Nuclear factor kappa-B (NFκB) or p38 mitogen-activated protein kinase (P38MAPK) signaling dependent transcription of inflammatory genes such as interleukin 6 (IL-6), tumor necrosis factor alpha (TNF-α) and interleukin 1 beta (IL-1β). 1,25(OH)2D3 inhibits inflammation by inhibiting Inhibitor kappa-B (IκBα) phosphorylation and translocation of NFκB as well P38MAPK into the nucleus. Furthermore, 1,25(OH)2D3 affects energy homeostasis. VDR−/− mice increases energy expenditure through uncoupling proteins (UCPs). The arrows in the figure indicate activation and blunted line indicate inhibition. The red lines and arrows indicate the effect of 1,25(OH)2D3 on inflammatory signaling pathway.

Candidate Homo sapiens genes, from OCR of the figure and alias matching: VDR, TLR4, IL1B
